A compound

Properties
Formula: C7H10N2O
Exact mass: 138.0793
Mol weight: 138.17

Reactions
Agaritine + Acceptor <=> this compound + gamma-L-Glutamyl-acceptor (R03609, EC 2.3.2.9)

This compound is 4-Hydroxymethylphenylhydrazine.
KEGG compound C03994

Cross-references
PubChem: 6707
ChEBI: 16131
NIKKAJI: J1.558.554D
